Organism: Acaryochloris marina (strain MBIC 11017)

Sub-pathway: S-adenosyl-L-methionine from L-methionine
Step 1 of 1: S-adenosylmethionine synthase, gene metK (AM1_5701), UniProt B0CG96, EC 2.5.1.6
  L-methionine + ATP + H2O = S-adenosyl-L-methionine + phosphate + diphosphate [RHEA:21080]
  Cofactors: Mg(2+), K(+)
  Location: Cytoplasm
  Evidence for the pathway: by sequence model

Pathway: S-adenosyl-L-methionine biosynthesis (amino-acid biosynthesis) in Acaryochloris marina (strain MBIC 11017).
